Functional roles, each with the reactions it catalyses.

S-ribosylhomocysteine lyase (EC 4.4.1.21)
  S-Ribosylhomocysteine => Homocysteine + 4-5-dihydroxy-2-3-pentanedione (rxn05958)

These steps belong to the SEED subsystem Autoinducer 2 (AI-2) transport and processing (lsrACDBFGE operon).
Class: Virulence > Quorum sensing and biofilm formation